A compound

Properties:
Formula: C9H13FN2O11P2
Exact mass: 405.9979
Mol weight: 406.15

Reactions:
ATP + 5-Fluorodeoxyuridine monophosphate <=> ADP + this compound (R11892, EC 2.7.4.14)
this compound + Thioredoxin disulfide + H2O <=> 5-Fluorouridine diphosphate + Thioredoxin (R11893, EC 1.17.4.1)
ATP + this compound <=> ADP + 5-Fluorodeoxyuridine triphosphate (R11895, EC 2.7.4.6)

Pathways:
Drug metabolism - other enzymes (map00983)

The compound described above: 5-Fluorodeoxyuridine diphosphate
KEGG compound C21750

Cross-references:
PubChem: 354264344
